Vkorc1, vitamin K epoxide reductase complex, subunit 1 (Mus musculus)
============================================================

Lipid-related gene in the LIPID MAPS Proteome Database (LMP003612). Gene ID 27973. UniProt Q9CRC0.

Synonyms: D7Wsu86e
Alternate names: vitamin K epoxide reductase complex subunit 1; phylloquinone epoxide reductase; vitamin K1 2,3-epoxide reductase subunit 1; vitamin K1 epoxide reductase (warfarin-sensitive)
Map Location: 7 F3 7 69.81 cM
EC Number: 1.1.4.1
Summary: Vitamin K is essential for blood clotting but must be enzymatically activated. This enzymatically activated form of vitamin K is a reduced form required for the carboxylation of glutamic acid residues in some blood-clotting proteins. The product of this gene encodes the enzyme that is responsible for reducing vitamin K 2,3-epoxide to the enzymatically activated form. Fatal bleeding can be caused by vitamin K deficiency and by the vitamin K antagonist warfarin, and it is the product of this gene that is sensitive to warfarin. In humans, mutations in this gene can be associated with deficiencies in vitamin-K-dependent clotting factors and, in humans and rats, with warfarin resistance. [provided by RefSeq, Jul 2008]
Catalytic Activity: 2-methyl-3-phytyl-1,4-naphthoquinone + oxidized dithiothreitol = 2,3-epoxy-2,3-dihydro-2-methyl-3-phytyl- 1,4-naphthoquinone + 1,4-dithiothreitol.
Disruption Phenotype: Mice are born at the expected Mendelian rate and appear normal, but die between one and twenty days after birth, due to severe bleeeding. In about 75% of the cases, subdural bleeding is observed, in addition to intracerebral and intramuscular bleeding. Daily oral administration of vitamin K to the mutant mice leads to normal survival, but the mice die within seven days after the cessation of vitamin K administration. Besides, both homozygous and heterozygous mutant mice display defects in bone development with reduced length of the calcified part of the long bones in front and hind limbs. {ECO:0000269 PubMed:19492146}.
Enzyme Regulation: Inhibited by warfarin (coumadin). {ECO:0000269 PubMed:15879509}.
Function: Involved in vitamin K metabolism. Catalytic subunit of the vitamin K epoxide reductase (VKOR) complex which reduces inactive vitamin K 2,3-epoxide to active vitamin K. Vitamin K is required for the gamma-carboxylation of various proteins, including clotting factors, and is required for normal blood coagulation, but also for normal bone development. {ECO:0000269 PubMed:15879509, ECO:0000269 PubMed:19492146}.
Similarity: Belongs to the VKOR family. {ECO:0000305}.
Subcellular Location: Endoplasmic reticulum membrane {ECO:0000250}; Multi-pass membrane protein {ECO:0000250}.
Tissue Specificity: Detected in liver. {ECO:0000269 PubMed:19492146}.
KEGG pathways: Ubiquinone and other terpenoid-quinone biosynthesis
Reactome pathways: Gamma-carboxylation, transport, and amino-terminal cleavage of proteins; PTM: gamma carboxylation, hypusine formation and arylsulfatase activation
GO function: quinone binding (IEA); vitamin-K-epoxide reductase (warfarin-sensitive) activity (IDA)
GO process: blood coagulation (IMP); bone development (IMP); peptidyl-glutamic acid carboxylation (ISS); positive regulation of coagulation (IMP); vitamin K biosynthetic process (ISA); vitamin K metabolic process (IMP)
GO component: endoplasmic reticulum (ISA); integral component of membrane (IEA)
Domains: Vitamin K epoxide reductase